Organism: Pseudomonas aeruginosa PAO1
Source: PAMDB

Proteins
Ribulose-phosphate 3-epimerase (rpe, PA0607); UTP--glucose-1-phosphate uridylyltransferase_ (galU, PA2023)

Metabolites
(S)-Lactaldehyde; 2-Keto-3-deoxy-6-phosphogluconic acid; 5-Keto-D-gluconate; ADP; Adenosine triphosphate; Aldehyde; Carbon dioxide; D-Glyceraldehyde 3-phosphate; D-Ribulose 5-phosphate; Dihydroxyacetone phosphate; Fructose 6-phosphate; Glucose 1-phosphate; Glycolaldehyde; Hydrogen ion; L-Arabinose; Methanol; NAD; NADH; NADP; NADPH; Oxoglutaric acid; Pyrophosphate; Pyruvic acid; UDP-Glucose; UDP-Glucuronic acid; Uridine diphosphate glucuronic acid; Uridine triphosphate; Water; Xylulose 5-phosphate; alpha-Ketoglutarate

Reactions of these enzymes among the pathway's metabolites
1. D-Ribulose 5-phosphate <=> Xylulose 5-phosphate; enzyme: Ribulose-phosphate 3-epimerase (rpe)
2. Glucose 1-phosphate + Uridine triphosphate + Hydrogen ion => Pyrophosphate + UDP-Glucose; enzyme: UTP--glucose-1-phosphate uridylyltransferase_ (galU)

Pathway: Pentose and glucuronate interconversions (pae00040)